Automatic matches of the figure's words to Homo sapiens gene names (unchecked): PIANP, IGF1, IGFBPL1, LSR, HIVEP2, DAB1, APOE, CAMKK2, GSK3B, NEUROD2, PPP3R1, RCAN1, CREBBP

Caption: Proposed hippocampal signaling pathway altered by early amyloidosis. Proteins found to be modified by a single oAβ1−42icv. injection are represented in red, with a red arrow indicating either up- or down-regulation, while proteins on which they exert their effect/modulate are shown in gray and connected with black lines (arrows: stimulation; dots: inhibition). Highlighted in green is GSK-3β due to its special relevance, as it is modulated by most of the proteins studied, and a decrease in its expression along with an overactivation have been found after oAβ1−42 administration
Paper: Mapping the hippocampal spatial proteomic signature in male and female mice of an early Alzheimer’s disease model. Ana Contreras, et al. Biol Sex Differ. 2025;16(NA). PMC12103767, F6
Pathway figure: Proposed hippocampal signaling pathway altered by early amyloidosis
